ELL (elongation factor RNA polymerase II)
Signalling relations curated in SPIKE. Organism: Homo sapiens.

- Upstream: ATR regulates (effect not stated) ELL by phosphorylation. Stokes et al (Comb Lab) [Stokes 2007, PMID 18077418]
- Upstream: ATM regulates (effect not stated) ELL by phosphorylation [Matsuoka 2007, PMID 17525332]
- Interacts with: TFPT (IP) [PMID 17395368]; MCM2 [PMID 19819239]; SIRT2 (Y2H) [PMID 17145710, 17353931]; SNF8 (IP) [PMID 19819239]; RTN4 (Y2H) [PMID 17145710]; TP53 (IP) [PMID 16713569]